Increase, Oxidative Stress leads to Increase, Oxidative DNA damage
Key event relationship 2810, AOP-Wiki
Upstream event: Increase, Oxidative Stress
Downstream event: Increase, Oxidative DNA damage

Taxa (evidence): human (moderate), mouse (moderate), rat (moderate), bovine (moderate)
Life stages: All life stages (moderate)
Sex: Unspecific (moderate)

Part of:
- Increase in reactive oxygen species leading to growth inhibition via oxidative DNA damage and cell cycle disruption (AOP 324)
- Increase in reactive oxygen species leading to growth inhibition via oxidative DNA damage and cell death (AOP 325)
- Deposition of energy leading to occurrence of cataracts (AOP 478)
- Excessive reactive oxygen species leading to growth inhibition via oxidative DNA damage (AOP 602)

Description:
Oxidative stress refers to a state in which the amount of reactive oxygen (ROS) and nitrogen (RNS) species overwhelms the cell’s antioxidant defense system. This loss in redox homeostasis can lead to oxidative damage to proteins, lipids, and nucleic acids (Schoenfeld et al., 2012; Tangvarasittichai & Tangvarasittichai, 2018; Turner et al., 2002). ROS are molecules with oxygen as the functional center and at least one unpaired electron in the outer orbits. Although less common than ROS, RNS can also induce oxidative stress (Cadet et al., 2012; Tangvarasittichai & Tangvarasittichai, 2018).
Organisms contain a defense system of antioxidants to help manage ROS levels. Antioxidant measures consist of antioxidant enzymes, vitamins and minerals that catalyze the conversion of ROS to non-toxic molecules such as water and O2. When an antioxidant system is overwhelmed by the amount of ROS, the cell can enter a state of oxidative stress (Balasubramanian, 2000; Ganea & Harding, 2006; Karimi et al., 2017). 
Unmanaged oxidative stress can damage vital macromolecules such as DNA leading to oxidative DNA damage. This can be divided into two categories, damage caused by one ROS, and damage caused by at least two ROS associating with the DNA in the space of one to two helix turns. The first scenario initiates DNA-protein cross-links, inter and intrastrand links, and tandem base lesions, while the second scenario produces more complicated lesions, known as oxidatively generated clustered lesions (ODCLs). These can include single and double strand breaks, abasic sites, and oxidized bases (Cadet et al., 2012) which can cause chromosomal aberrations, cytotoxicity, and oncogenic transformations (Stohs, 1995) as well as structural changes to the DNA, such as blocking polymerases (Zhang et al., 2010).
8-oxo-7,8-dihydro-2’-deoxyguanosine (8-oxodG) lesions are the most common and best-studied, as such they are often used as a marker of oxidative DNA damage (Tangvarasitichai & Tangvarasittichai, 2018).
Cells possess DNA repair mechanisms that help repair the damage, but these processes are not perfect (Eaton, 1995; Ainsbury et al., 2016; Markkanen, 2017). Furthermore, certain types of lesions, such as DNA double strand breaks, are more complex to repair (Schoenfeld et al, 2012), leading to increased oxidative DNA damage.

Evidence collection:
The strategy for collating the evidence to support the relationship is described in Kozbenko et al 2022. Briefly, a scoping review methodology was used to prioritize studies based on a population, exposure, outcome, endpoint statement.

Weight of evidence:
Overall Weight of Evidence: Moderate

Biological plausibility:
When a cell is exposed to oxidative stress, DNA lesions can be induced. There are various repair systems that will attempt to repair the damage sometimes successfully, and other times inadequately or inefficiently, in this case oxidative DNA damage will persist. Furthermore, if there are too many lesions, the DNA repair system may be overwhelmed. A low level of damage is always found in healthy cells, but this amount increases under oxidative stress (Lee et al., 2004). It has been estimated that human cells have 70 000 lesions per day, mostly due to ROS produced during normal metabolism and base hydrolysis (Amente et al., 2019). These lesions can be DNA breaks, but there are also other types such as oxidized bases. Furthermore, while ROS induces DNA breaks, it can also be caused by other processes, or be an intermediate in DNA repair. As a result, oxidized nucleotides are generally a more accurate indicator of oxidative stress (Collins, 2014).
Oxidative stress affects different nitrogenous bases differently. For example, guanine (G) has a lower redox potential, causing it to be more vulnerable to oxidation compared to other nitrogenous bases. This leads to increased amounts of oxidized G products, relative to other forms of damage, Furthermore, ribonucleotides can also be oxidized, to the point where dGTP is more vulnerable to oxidation than G (Markkanen, 2017). Certain compounds such as hydroxyl radical generation systems and adriamycin-iron complexes will bind to and form ROS in association with DNA, therefore inducing site-specific DNA damage (Stohs, 1995).
Additionally, cells that are actively dividing are more sensitive to oxidative DNA damage (Sacca et al., 2009). A few studies have also found that single stranded DNA (ssDNA) is more likely to be oxidized than double stranded DNA (dsDNA). This indicates that persistent ssDNA sites, such as Z-DNA, stable R-loops, cruciforms, quadruplexes, or intramolecular triplexes might have higher incidences of oxidative damage (Amente et al., 2019).
Cells use three main methods to repair and prevent oxidative DNA damage. Firstly, enzymes such as Mut homologue 1, 2, 3, and Nudix-type 5 (MTH1, MTH2, MTH3, and NUDT5) are used to remove oxidized nucleotides before they can be incorporated into DNA. Another method is switching between replicative polymerases and DNA polymerase γ (Polγ) during replication when an 8-oxo-G lesion is encountered. This allows the replicative machinery to bypass the lesion. The third method is the base excision repair (BER) pathway, which is the major DNA repair pathway for base damage and has two general sub paths. The first is the short patch, where only the damaged nucleotides are replaced. The other is the long patch, which replaces a group of 2 to 12 nucleotides (Markkanen, 2017). For mitochondrial DNA (mtDNA), which is more sensitive to oxidative damage than nuclear DNA (Yakes & Van Houten, 1997), BER involves three main enzymes. 8-oxoguanine DNA glycosylase 1 (OGG1) removes 8-OHdG lesions, which are caused by the incorporation of 8-oxodGTP. AP endonuclease 1 (APE1) is an AP endonuclease that increases OGG1 turnover and adds a nick to the DNA, preparing it for further repair processes. Finally, DNA polymerase γ (Polγ) adds new nucleotides where the older ones were removed (Zhang et al., 2010). Another kind of BER pathway is SSBR (single strand break repair). When two SSBs are in juxtaposition, they can form DSBs, which are detrimental (Caldecott, 2024; Pfeiffer et al., 2000).
Different lesions are also repaired differently and can cause varying amounts of damage. For example, DNA single strand breaks are usually repaired quickly (Collins, 2014), while double strand breaks are more complicated and are therefore, less likely to be repaired correctly (Schoenfeld et al, 2012). More details on these processes are reviewed in Markkanen (2017). Overall the mechanism to oxidative stress leading to oxidative DNA damage is well accepted and understood.

Empirical evidence:
There is limited evidence supporting time- or dose-concordance.
Dose Concordance
Zhang et al. (2010) exposed male rats in vivo to 10%, 21% (atmospheric level) and 60% O2 (to induce oxidative stress). This resulted in a 1.5x increase in 8-OHdG levels. It was assumed that 60% oxygen induced oxidative stress, however the study only measured the downstream KE.
Time Concordance
Although DNA damage induced by oxidative stress can be repaired rapidly, the accumulation of oxidative stress typically causes oxidative DNA damage after several months. Two studies show an increase in damage 1.5 and two months respectively after the induction of oxidative stress (Pendergrass et al., 2010 – 2.5x increase in 8-OH-dG positive DNA fragments, in vivo irradiation with 11 Gy X-rays at 2 Gy//min) (Zhang et al., 2010 – 1.6x increase in 8-OHdG, exposure to 60% O2).
Pendergrass et al. (2010) reported that the amount of oxidative DNA damage increased as the amount of time after irradiation increased. It was observed that DNA damage (represented by the number of nuclear fragments in the lens cortex after exposure to 11 Gy X-rays) increased from 100 to 750 fragments from the time of radiation to over 22 months after. It was also shown that the amount of 8-OH G positive DNA fragments increased from about 5 to 55 from the time of radiation (11 Gy X-rays) to 11 months post-exposure (Pendergrass et al., 2010).
Essentiality
No evidence.

Uncertainties and inconsistencies:
No evidence.

Known modulating factors:
Modulating Factor (MF) | MF Specification | Effect(s) on the KER | Reference(s)
Age | Increased age | Increased levels of oxidative DNA damage, partly due to decreased antioxidant levels, meaning that the removal of ROS occurs more slowly, increasing the level of oxidative damage. Moreover, in humans, after about forty to fifty years, a barrier forms in the lens of the eye that decreases intracellular antioxidant transportation. Normally, antioxidants circulate via a current in the cytoplasm of lens fiber cells. However, as the age of the organism increases, the cytoplasm of these cells becomes stiffer. Small molecules such as H2O2 and the superoxide anion can diffuse through, but larger molecules, such as glutathione, cannot enter the barrier. As a result, the core of the lens has a decreased antioxidant concentration, making it more vulnerable to oxidative damage. Furthermore, the amount of protein and mRNA corresponding to important mitochondrial BER enzymes decreases with age, causing a decrease in DNA repair ability and therefore an increase in DNA damage in the mitochondria. | Stohs, 1995; Lee et al., 2004; Martinez et al., 2010; Pendergrass et al., 2010; Zhang et al., 2010; Ainsbury et al., 2016; Tangvarasittichai & Tangvarasittichai, 2018
H2 | Increased concentration | Decreased level of oxidative DNA damage. | Schoenfeld et al., 2012
Antioxidants | Increased concentration | Reviews have found that about 50% of studies examined showed a decrease in base oxidation, but the other half show no change. | Turner et al., 2002; Møller & Loft, 2006; Hoelzl et al., 2009
Lipoic acid | Increased concentration | Decreased level of oxidative DNA damage. | Turner et al., 2002
Acetyl carnitine | Increased concentration | Decreased level of oxidative DNA damage. | Turner et al., 2002
Ubiquinone Q-9 | Increased concentration | Decreased level of oxidative DNA damage. | Turner et al., 2002
Hydroquinone | Increased concentration | Decreased level of oxidative DNA damage. | Turner et al., 2002
Folate | Increased concentration | Decreased level of oxidative DNA damage. | Turner et al., 2002
Aged garlic extracts | Increased concentration | Decreased level of oxidative DNA damage. | Turner et al., 2002

Quantitative understanding:
Available data suggests that increases in oxidative stress leads to increases in oxidative DNA damage. The following tables provide representative examples of the relationship, unless otherwise indicated, all data is significantly significant.
Dose Concordance
Reference | Experiment Description | Result
Zhang et al., 2010 | In vivo. 72 male Wistar rats were exposed to 21%, and 60% O2 to induce oxidative stress. Oxidative DNA damage was measured by determining 8-hydroxy-2’-deoxy-guanosine (8-OHdG) via competitive ELISA assays. | In rats exposed in vivo, a 39% increase in atmospheric O2 concentration (indicative of oxidative stress) resulted in a 1.27x increase in 8-OHdG.
Time Concordance
Reference | Experiment Description | Result
Pendergrass et al., 2010 | In vivo. Female, 3-month-old, C57BL/6 mice had their heads exposed to 11 Gy X-rays at 2 Gy/min to induce oxidative stress. Oxidative DNA damage was measured using antibody staining of fixed eyes and immunofluorescence. | In mice exposed in vivo to 11 Gy X-rays, oxidative stress increased 4.3x relative to control 6 months post-irradiation. The amount of 8-OH G positive DNA fragments increased to 2.7x control 6.5 months after the increase in oxidative stress.

Feedback loops:
Not identified

Taxonomic applicability:
This KER is plausible in all life stages, sexes, and organisms with DNA. The majority of the evidence is from in vivo studies conducted in male and female adult mice and rats. No in vitro evidence was found to support the relationship.

References:
Ainsbury, E. A. et al. (2016), “Ionizing radiation induced cataracts: Recent biological and mechanistic developments and perspectives for future research”, Reviews in mutation research, Vol. 770, Elsevier. https://doi.org/10.1016/j.mrrev.2016.07.010
Amente, S. et al. (2019), “Genome-wide mapping of 8-oxo-7,8-dihydro-2’-deoxyguanosine reveals accumulation of oxidatively-generated damage at DNA replication origins within transcribed long genes of mammalian cells”, Nucleic Acids Research 2019, Vol. 47/1, Oxford University Press, England, https://doi.org/10.1093/nar/gky1152
Cadet, J. et al. (2012), “Oxidatively generated complex DNA damage: tandem and clustered lesions”, Cancer letters, Vol. 327/1, Elsevier Ireland Ltd, Ireland, https://doi.org/10.1016/j.canlet.2012.04.005
Cadet, J., and& Davies, K.J. A (2017). “Oxidative DNA damage & repair: An introduction. Free radical biology & medicine” Vol.107, 2-12 https://doi.org/10.1016/j.freeradbiomed.2017.03.030
Caldecott K. W. (2024). “Causes and consequences of DNA single-strand breaks”. Trends in biochemical sciences, Vol 49/1, 68–78. https://doi.org/10.1016/j.tibs.2023.11.001. 
Collins, A. R. (2014), “Measuring oxidative damage to DNA and its repair with the comet assay”, Biochimica et biophysica acta. General subjects, Vol. 1840/2, Elsevier B.V., https://doi.org/10.1016/j.bbagen.2013.04.022
Eaton, J. W. (1995), “UV-mediated cataractogenesis: a radical perspective”, Documenta ophthalmologica, Vol. 88/3-4, Springer, Dordrecht, https://doi.org/10.1007/BF01203677
Hoelzl, C. et al. (2009), “Use of single cell gel electrophoresis assays for the detection of DNA-protective effects of dietary factors in humans: Recent results and trends”, Mutation Research, Vol. 681/1, Elsevier, https://doi.org/10.1016/j.mrrev.2008.07.004
Kozbenko, T. et al. (2022), “Deploying elements of scoping review methods for adverse outcome pathway development: a space travel case example”, International Journal of Radiation Biology, 1–12. https://doi.org/10.1080/09553002.2022.2110306
Lee, J., N, Koo and D. B. Min (2004), “Reactive oxygen species, aging, and antioxidative nutraceuticals”, Comprehensive reviews in food science and food safety, Vol. 3/1, Blackwell Publishing Ltd, Oxford, https://doi.org/10.1111/j.1541-4337.2004.tb00058.x
Markkanen, E. (2017), “Not breathing is not an option: How to deal with oxidative DNA damage”, DNA repair, Vol. 59, Elsevier B.V., Netherlands, https://soi.org/10.1016/j.dnarep.2017.09.007
Martinez, G. and R. U. de Longh (2010), “The lens epithelium in ocular health and disease”, The international journal of biochemistry & cell biology, Vol. 42/12, Elsevier B. V, Netherlands, https://doi.org/10.1016/j.biocel.2010.09.012
Møller, P. and Loft, S. (2006), “Dietary antioxidants and beneficial effect on oxidatively damaged DNA”, Free Radical Biology and Medicine, Elsevier, https://doi.org/10.1016/j.freeradbiomed.2006.04.001
Pendergrass, W. et al. (2010), “X-ray induced cataract is preceded by LEC loss, and coincident with accumulation of cortical DNA, and ROS; similarities with age-related cataracts”, Molecular vision, Vol. 16, Molecular Vision, United States, pp. 1496-1513
Pfeiffer, P. et al. (2000),. “Mechanisms of DNA double-strand break repair and their potential to induce chromosomal aberrations”,. Mutagenesis, Vol.15(4). https://doi.org/10.1093/mutage/15.4.289 
Sacca, S. C. et al. (2009), “Gene-environment interactions in ocular diseases”, Mutation research – fundamental and molecular mechanisms of mutagenesis, Vol. 667/1-2, Elsevier, Amsterdam, https://doi.org/10.1016/j.mrfmmm.2008.11.002
Schoenfeld, M. P. et al. (2012), “A hypothesis on biological protection from space radiation through the use of new therapeutic gases as medical counter measures”, Medical gas research, Vol. 2/1, BioMed Central Ltd, India, https://doi.org/10.1186/2045-9912-2-8
Stohs, S. J. (1995), “The role of free radicals in toxicity and disease”, Journal of Basic and Clinical Physiology and Pharmacology, Vol. 6/3-4, Freund Publishing House Ltd, https://doi.org/10.1515/JBCPP.1995.6.3-4.205
Tangvarasittichai O. and S. Tangvarasittichai (2018), “Oxidative stress, ocular disease and diabetes retinopathy”, Current Pharmaceutical Design, Vol. 24/40, https://doi.org/10.2174/1381612825666190115121531
Turner, N. D. et al. (2002), “Opportunities for nutritional amelioration of radiation-induced cellular damage”, Nutrition, Vol. 18/10, Elsevier Inc, New York, http://doi.org/10.1016/S0899-9007(02)00945-0
Yakes, F. M. and B. Van Houten (1997), “Mitochondrial DNA damage is more extensive and persists longer than nuclear DNA damage in human cells following oxidative stress”, Cell Biology, Vol. 94, The National Academy of Sciences of the USA, United States, pp. 514-519
Zhang, Y. et al. (2010), “Oxygen-induced changes in mitochondrial DNA and DNA repair enzymes in aging rat lens”, Mechanisms of ageing and development, Vol. 131/11, Elsevier Ireland Ltd, Clare, https://doi.org/10.1016/j.mad.2010.09.003